PI4K2A-PRDX1 complex
Homo sapiens, CORUM

Two complexes, the WASH complex (an endosomal Arp2/3 activator) and the biogenesis of lysosome-related organelles complex-1 (BLOC-1), interact with and are regulated by the lipid kinase phosphatidylinositol-4-kinase type II alpha (PI4K2A). It was also found that PI4KIIA interacts with the antioxidant enzyme peroxiredoxin-1 (Prdx-1).

Functions: antioxidant activity; phosphatidylinositol kinase activity
Cell line: SHSY-5Y neuroblastoma cells
Purification: mass spectrometry studies of complexes; pull down
Reference: PMID 23676666

Subunits (2):
- PI4K2A (phosphatidylinositol 4-kinase type 2 alpha): Phosphatidylinositol 4-kinase type 2-alpha
- PRDX1 (peroxiredoxin 1): Peroxiredoxin-1
